Curated chemical-gene interactions, Comparative Toxicogenomics Database
Organism: Rattus norvegicus

Interactions in context:
- the compound inhibits the reaction [Cadmium results in increased activity of GGT1 protein] (PMID 17165624)
- the compound inhibits the reaction [Cadmium results in increased activity of GPT protein] (PMID 17165624)

Compound: kutkin (MeSH C057463)
